MAP3K10
Type: protein
Organism: Homo sapiens
Identifier: Q02779
Protein name: Mitogen-activated protein kinase kinase kinase 10

Curated causal relations that act on it:
MAPK8IP1 (C-Jun-amino-terminal kinase-interacting protein 1) up-regulates MAP3K10 by binding.
  Evidence (PMID 15767678; Homo sapiens): The c-jun nh2-terminal kinase (jnk)-interacting protein (jip) group of scaffold proteins (jip1, jip2, and jip3) can interact with components of the jnk signaling pathway and potently activate jnk.

SH3RF1 (E3 ubiquitin-protein ligase SH3RF1) up-regulates MAP3K10 by binding.
  Evidence (PMID 12514131; Homo sapiens, neuron): Taken together, these findings support a model in which apoptotic stimuli or posh overexpression induce direct association between posh and inactive mlks.